6-methoxytryptoline
Homo sapiens, Comparative Toxicogenomics Database, MeSH C002272

Interactions in context:
- CYP2D6 protein binds to and results in decreased methylation of 6-methoxytryptoline (PMID 12777961)
